# carotenoid beta-end group lyase (decyclizing)
KEGG reaction R06962

Equation
delta-Carotene <=> alpha-Carotene

Compounds
- alpha-Carotene (C05433, C40H56)
- delta-Carotene (C08586, C40H56)

Substrate-product pairs
- alpha-Carotene / delta-Carotene (RC01004)

Pathways
- Carotenoid biosynthesis (map00906)
- Metabolic pathways (map01100)
- Biosynthesis of secondary metabolites (map01110)

Modules
- Lutein biosynthesis, plants, lycopene => lutein (M01040)

Enzymes
- lycopene beta-cyclase (EC 5.5.1.19)

Orthologs
- lycopene beta-cyclase (lcyB, crtL1, K06443): Arabidopsis LYC

Comment
- lycopene beta cyclase

References
- Cunningham FX Jr et al. Functional analysis of the beta and epsilon lycopene cyclase enzymes of Arabidopsis reveals a mechanism for control of cyclic carotenoid formation. Plant Cell 8:1613-26 (1996) PMID:8837512
- Cunningham FX Jr and Gantt E. One ring or two? Determination of ring number in carotenoids by lycopene epsilon-cyclases. Proc Natl Acad Sci U S A 98:2905-10 (2001) PMID:11226339
